Curated chemical-gene interactions, Comparative Toxicogenomics Database
Organism: Homo sapiens

The compound results in decreased activity of protein:
- HDAC3, HDAC6, SIRT1, SIRT2, SIRT3 (PMID 21251949)

Interactions in context:
- [[Chlorpyrifos co-treated with decamethrin co-treated with the compound co-treated with Glyphosate] results in decreased susceptibility to Cisplatin] which results in increased expression of ABCB1 mRNA (PMID 32800223)
- [[Chlorpyrifos co-treated with decamethrin co-treated with the compound co-treated with Glyphosate] results in decreased susceptibility to Cisplatin] which results in increased expression of ABCB1 protein (PMID 32800223)
- [[Chlorpyrifos co-treated with decamethrin co-treated with the compound co-treated with Glyphosate] results in decreased susceptibility to Fluorouracil] which results in increased expression of ABCB1 mRNA (PMID 32800223)
- [[Chlorpyrifos co-treated with decamethrin co-treated with the compound co-treated with Glyphosate] results in decreased susceptibility to Fluorouracil] which results in increased expression of ABCB1 protein (PMID 32800223)
- [[Chlorpyrifos co-treated with decamethrin co-treated with the compound co-treated with Glyphosate] results in decreased susceptibility to Temozolomide] which results in increased expression of ABCB1 mRNA (PMID 32800223)
- [[Chlorpyrifos co-treated with decamethrin co-treated with the compound co-treated with Glyphosate] results in decreased susceptibility to Temozolomide] which results in increased expression of ABCB1 protein (PMID 32800223)
- [[Chlorpyrifos co-treated with decamethrin co-treated with the compound co-treated with Glyphosate] results in decreased susceptibility to Cisplatin] which results in increased expression of ABCC1 mRNA (PMID 32800223)
- [[Chlorpyrifos co-treated with decamethrin co-treated with the compound co-treated with Glyphosate] results in decreased susceptibility to Fluorouracil] which results in increased expression of ABCC1 mRNA (PMID 32800223)
- [[Chlorpyrifos co-treated with decamethrin co-treated with the compound co-treated with Glyphosate] results in decreased susceptibility to Temozolomide] which results in increased expression of ABCC1 mRNA (PMID 32800223)
- [[Chlorpyrifos co-treated with decamethrin co-treated with the compound co-treated with Glyphosate] results in decreased susceptibility to Cisplatin] which results in increased expression of ABCC2 mRNA (PMID 32800223)
- [[Chlorpyrifos co-treated with decamethrin co-treated with the compound co-treated with Glyphosate] results in decreased susceptibility to Fluorouracil] which results in increased expression of ABCC2 mRNA (PMID 32800223)
- [[Chlorpyrifos co-treated with decamethrin co-treated with the compound co-treated with Glyphosate] results in decreased susceptibility to Temozolomide] which results in increased expression of ABCC2 mRNA (PMID 32800223)
- [[Chlorpyrifos co-treated with decamethrin co-treated with the compound co-treated with Glyphosate] results in decreased susceptibility to Cisplatin] which results in increased expression of ABCG2 mRNA (PMID 32800223)
- [[Chlorpyrifos co-treated with decamethrin co-treated with the compound co-treated with Glyphosate] results in decreased susceptibility to Cisplatin] which results in increased expression of ABCG2 protein (PMID 32800223)
- [[Chlorpyrifos co-treated with decamethrin co-treated with the compound co-treated with Glyphosate] results in decreased susceptibility to Fluorouracil] which results in increased expression of ABCG2 mRNA (PMID 32800223)
- [[Chlorpyrifos co-treated with decamethrin co-treated with the compound co-treated with Glyphosate] results in decreased susceptibility to Fluorouracil] which results in increased expression of ABCG2 protein (PMID 32800223)
- [[Chlorpyrifos co-treated with decamethrin co-treated with the compound co-treated with Glyphosate] results in decreased susceptibility to Temozolomide] which results in increased expression of ABCG2 mRNA (PMID 32800223)
- [[Chlorpyrifos co-treated with decamethrin co-treated with the compound co-treated with Glyphosate] results in decreased susceptibility to Temozolomide] which results in increased expression of ABCG2 protein (PMID 32800223)
- [[Chlorpyrifos co-treated with decamethrin co-treated with the compound co-treated with Glyphosate] results in decreased susceptibility to Cisplatin] which results in decreased expression of BAX mRNA (PMID 32800223)
- [[Chlorpyrifos co-treated with decamethrin co-treated with the compound co-treated with Glyphosate] results in decreased susceptibility to Cisplatin] which results in decreased expression of BAX protein (PMID 32800223)
- [[Chlorpyrifos co-treated with decamethrin co-treated with the compound co-treated with Glyphosate] results in decreased susceptibility to Fluorouracil] which results in decreased expression of BAX mRNA (PMID 32800223)
- [[Chlorpyrifos co-treated with decamethrin co-treated with the compound co-treated with Glyphosate] results in decreased susceptibility to Fluorouracil] which results in decreased expression of BAX protein (PMID 32800223)
- [[Chlorpyrifos co-treated with decamethrin co-treated with the compound co-treated with Glyphosate] results in decreased susceptibility to Temozolomide] which results in decreased expression of BAX mRNA (PMID 32800223)
- [[Chlorpyrifos co-treated with decamethrin co-treated with the compound co-treated with Glyphosate] results in decreased susceptibility to Temozolomide] which results in decreased expression of BAX protein (PMID 32800223)
- [[Chlorpyrifos co-treated with decamethrin co-treated with the compound co-treated with Glyphosate] results in decreased susceptibility to Cisplatin] which results in decreased expression of BBC3 mRNA (PMID 32800223)
- [[Chlorpyrifos co-treated with decamethrin co-treated with the compound co-treated with Glyphosate] results in decreased susceptibility to Fluorouracil] which results in decreased expression of BBC3 mRNA (PMID 32800223)
- [[Chlorpyrifos co-treated with decamethrin co-treated with the compound co-treated with Glyphosate] results in decreased susceptibility to Temozolomide] which results in decreased expression of BBC3 mRNA (PMID 32800223)
- [[Chlorpyrifos co-treated with decamethrin co-treated with the compound co-treated with Glyphosate] results in decreased susceptibility to Cisplatin] which results in increased expression of BCL2 mRNA (PMID 32800223)
- [[Chlorpyrifos co-treated with decamethrin co-treated with the compound co-treated with Glyphosate] results in decreased susceptibility to Cisplatin] which results in increased expression of BCL2 protein (PMID 32800223)
- [[Chlorpyrifos co-treated with decamethrin co-treated with the compound co-treated with Glyphosate] results in decreased susceptibility to Fluorouracil] which results in increased expression of BCL2 mRNA (PMID 32800223)
- [[Chlorpyrifos co-treated with decamethrin co-treated with the compound co-treated with Glyphosate] results in decreased susceptibility to Fluorouracil] which results in increased expression of BCL2 protein (PMID 32800223)
- [[Chlorpyrifos co-treated with decamethrin co-treated with the compound co-treated with Glyphosate] results in decreased susceptibility to Temozolomide] which results in decreased expression of BIRC2 mRNA (PMID 32800223)
- [[Chlorpyrifos co-treated with decamethrin co-treated with the compound co-treated with Glyphosate] results in decreased susceptibility to Cisplatin] which results in decreased expression of CASP3 mRNA (PMID 32800223)
- [[Chlorpyrifos co-treated with decamethrin co-treated with the compound co-treated with Glyphosate] results in decreased susceptibility to Cisplatin] which results in decreased expression of CASP3 protein (PMID 32800223)
- [[Chlorpyrifos co-treated with decamethrin co-treated with the compound co-treated with Glyphosate] results in decreased susceptibility to Fluorouracil] which results in decreased expression of CASP3 mRNA (PMID 32800223)
- [[Chlorpyrifos co-treated with decamethrin co-treated with the compound co-treated with Glyphosate] results in decreased susceptibility to Fluorouracil] which results in decreased expression of CASP3 protein (PMID 32800223)
- [[Chlorpyrifos co-treated with decamethrin co-treated with the compound co-treated with Glyphosate] results in decreased susceptibility to Temozolomide] which results in decreased expression of CASP8 mRNA (PMID 32800223)
- [[Chlorpyrifos co-treated with decamethrin co-treated with the compound co-treated with Glyphosate] results in decreased susceptibility to Temozolomide] which results in decreased expression of CASP8 protein (PMID 32800223)
- [[Chlorpyrifos co-treated with decamethrin co-treated with the compound co-treated with Glyphosate] results in decreased susceptibility to Fluorouracil] which results in decreased expression of CYCS mRNA (PMID 32800223)
- [[Chlorpyrifos co-treated with decamethrin co-treated with the compound co-treated with Glyphosate] results in decreased susceptibility to Temozolomide] which results in decreased expression of CYCS mRNA (PMID 32800223)
- [[Chlorpyrifos co-treated with decamethrin co-treated with the compound co-treated with Glyphosate] results in decreased susceptibility to Cisplatin] which results in increased expression of GSTM1 mRNA (PMID 32800223)
- [[Chlorpyrifos co-treated with decamethrin co-treated with the compound co-treated with Glyphosate] results in decreased susceptibility to Fluorouracil] which results in increased expression of GSTM1 mRNA (PMID 32800223)
- [[Chlorpyrifos co-treated with decamethrin co-treated with the compound co-treated with Glyphosate] results in decreased susceptibility to Temozolomide] which results in increased expression of GSTM1 mRNA (PMID 32800223)
- [[Chlorpyrifos co-treated with decamethrin co-treated with the compound co-treated with Glyphosate] results in decreased susceptibility to Cisplatin] which results in increased expression of MVP mRNA (PMID 32800223)
- [[Chlorpyrifos co-treated with decamethrin co-treated with the compound co-treated with Glyphosate] results in decreased susceptibility to Fluorouracil] which results in increased expression of MVP mRNA (PMID 32800223)
- [[Chlorpyrifos co-treated with decamethrin co-treated with the compound co-treated with Glyphosate] results in decreased susceptibility to Temozolomide] which results in increased expression of MVP mRNA (PMID 32800223)
- [[Chlorpyrifos co-treated with decamethrin co-treated with the compound co-treated with Glyphosate] results in decreased susceptibility to Temozolomide] which results in decreased expression of PMAIP1 mRNA (PMID 32800223)
- the compound inhibits the reaction [SLC5A5 protein results in increased uptake of Iodine] (PMID 27979590)
- [[Chlorpyrifos co-treated with decamethrin co-treated with the compound co-treated with Glyphosate] results in decreased susceptibility to Temozolomide] which results in decreased expression of TNF mRNA (PMID 32800223)
- [[Chlorpyrifos co-treated with decamethrin co-treated with the compound co-treated with Glyphosate] results in decreased susceptibility to Fluorouracil] which results in decreased expression of TNFRSF10A mRNA (PMID 32800223)
- [[Chlorpyrifos co-treated with decamethrin co-treated with the compound co-treated with Glyphosate] results in decreased susceptibility to Temozolomide] which results in decreased expression of TNFRSF10A mRNA (PMID 32800223)
- [[Chlorpyrifos co-treated with decamethrin co-treated with the compound co-treated with Glyphosate] results in decreased susceptibility to Cisplatin] which results in decreased expression of TNFRSF10B mRNA (PMID 32800223)
- [[Chlorpyrifos co-treated with decamethrin co-treated with the compound co-treated with Glyphosate] results in decreased susceptibility to Fluorouracil] which results in decreased expression of TNFRSF10B mRNA (PMID 32800223)
- [[Chlorpyrifos co-treated with decamethrin co-treated with the compound co-treated with Glyphosate] results in decreased susceptibility to Temozolomide] which results in decreased expression of TNFRSF10B mRNA (PMID 32800223)
- [[Chlorpyrifos co-treated with decamethrin co-treated with the compound co-treated with Glyphosate] results in decreased susceptibility to Cisplatin] which results in decreased expression of TP53 mRNA (PMID 32800223)
- [[Chlorpyrifos co-treated with decamethrin co-treated with the compound co-treated with Glyphosate] results in decreased susceptibility to Fluorouracil] which results in decreased expression of TP53 mRNA (PMID 32800223)
- [[Chlorpyrifos co-treated with decamethrin co-treated with the compound co-treated with Glyphosate] results in decreased susceptibility to Temozolomide] which results in decreased expression of TP53 mRNA (PMID 32800223)
- [[Chlorpyrifos co-treated with decamethrin co-treated with the compound co-treated with Glyphosate] results in decreased susceptibility to Fluorouracil] which results in increased expression of XIAP mRNA (PMID 32800223)

Effects on cell and tissue processes:
- the compound results in increased cellular response to DNA damage stimulus, in Hep G2 Cells (PMID 19591892)
- [Chlorpyrifos co-treated with decamethrin co-treated with the compound co-treated with Glyphosate] inhibits the reaction [Cisplatin results in increased negative regulation of cell population proliferation], in Neuroglia, Cell Line, Tumor (PMID 32800223)
- [Chlorpyrifos co-treated with decamethrin co-treated with the compound co-treated with Glyphosate] inhibits the reaction [Fluorouracil results in increased negative regulation of cell population proliferation], in Neuroglia, Cell Line, Tumor (PMID 32800223)
- [Chlorpyrifos co-treated with decamethrin co-treated with the compound co-treated with Glyphosate] inhibits the reaction [Temozolomide results in increased negative regulation of cell population proliferation], in Neuroglia, Cell Line, Tumor (PMID 32800223)
- [Chlorpyrifos co-treated with decamethrin co-treated with the compound co-treated with Glyphosate] results in increased negative regulation of cell population proliferation, in Neuroglia, Cell Line, Tumor (PMID 32800223)
- [Chlorpyrifos co-treated with decamethrin co-treated with the compound co-treated with Glyphosate] inhibits the reaction [Cisplatin results in increased positive regulation of apoptotic process], in Neuroglia, Cell Line, Tumor (PMID 32800223)
- [Chlorpyrifos co-treated with decamethrin co-treated with the compound co-treated with Glyphosate] inhibits the reaction [Fluorouracil results in increased positive regulation of apoptotic process], in Neuroglia, Cell Line, Tumor (PMID 32800223)
- [Chlorpyrifos co-treated with decamethrin co-treated with the compound co-treated with Glyphosate] inhibits the reaction [Temozolomide results in increased positive regulation of apoptotic process], in Neuroglia, Cell Line, Tumor (PMID 32800223)
- [[Chlorpyrifos co-treated with decamethrin co-treated with the compound co-treated with Glyphosate] results in decreased susceptibility to Cisplatin] which results in increased positive regulation of cell migration, in Neuroglia, Cell Line, Tumor (PMID 32800223)
- [[Chlorpyrifos co-treated with decamethrin co-treated with the compound co-treated with Glyphosate] results in decreased susceptibility to Fluorouracil] which results in increased positive regulation of cell migration, in Neuroglia, Cell Line, Tumor (PMID 32800223)
- [[Chlorpyrifos co-treated with decamethrin co-treated with the compound co-treated with Glyphosate] results in decreased susceptibility to Temozolomide] which results in increased positive regulation of cell migration, in Neuroglia, Cell Line, Tumor (PMID 32800223)
- [Chlorpyrifos co-treated with decamethrin co-treated with the compound co-treated with Glyphosate] results in increased positive regulation of cell migration, in Neuroglia, Cell Line, Tumor (PMID 32800223)
- [Chlorpyrifos co-treated with decamethrin co-treated with the compound co-treated with Glyphosate] inhibits the reaction [Cisplatin results in increased positive regulation of reactive oxygen species biosynthetic process], in Neuroglia, Cell Line, Tumor (PMID 32800223)
- [Chlorpyrifos co-treated with decamethrin co-treated with the compound co-treated with Glyphosate] inhibits the reaction [Fluorouracil results in increased positive regulation of reactive oxygen species biosynthetic process], in Neuroglia, Cell Line, Tumor (PMID 32800223)
- [Chlorpyrifos co-treated with decamethrin co-treated with the compound co-treated with Glyphosate] inhibits the reaction [Temozolomide results in increased positive regulation of reactive oxygen species biosynthetic process], in Neuroglia, Cell Line, Tumor (PMID 32800223)

Compound: polymarcine (MeSH C008971)
